Relations of Homo sapiens ATP8A2 in Comparative Toxicogenomics Database, through Pathway Commons
Pathway Commons computed the links between genes from records about chemicals. Many just mean that two genes share a chemical or a treatment in the cited papers.

ATP8A2 has its expression controlled by TGFB1 [PMID 30165855].
ATP8A2 is affected by 17beta-estradiol [PMID 20660070, 30165855]; Aflatoxin B2 alpha [PMID 30157460]; Arsenic [PMID 25304211]; CGP 52608 [PMID 28238834]; aflatoxin B1 [PMID 30157460]; benzo[a]pyrene [PMID 27901495, 30157460]; benzo[e]pyrene [PMID 30157460]; bisphenol A [PMID 31601247]; fulvestrant [PMID 31601247]; hexamethylene diisocyanate [PMID 25445006]; methapyrilene [PMID 30157460]; paracetamol [PMID 26690555]; progesterone [PMID 20660070]; silicon dioxide [PMID 23806026]; sodium arsenite [PMID 28589171]; trichostatin A [PMID 24935251]; triclosan [PMID 30510588]; valproic acid [PMID 25979313, 28001369]; vorinostat [PMID 27188386].
ATP8A2 is in a complex with RORA.